A compound

[Properties]
* Formula: C18H22O8P2
* Exact mass: 428.0790
* Mol weight: 428.31

[Classification]
* Prodrugs [br08324.html]

The compound described above: Diethylstilbestrol diphosphate
KEGG compound C08145
Also called: Fosfestrol; Diethylstilbestrol bisphosphate

[Comment]
* Same as: D00946

[Cross-references]
* CAS: 522-40-7
* PubChem: 10345
* ChEBI: 4532
* J-GLOBAL: J6.623K
